A human gene variant entry

[Variations]
- mutations; OmimVar: 605584

[Networks]
- Spliceosome (nt06547)

[Diseases]
- Retinitis pigmentosa (H00527)

Name of this variant: DHX38 mutation
KEGG variant 9785v1, Homo sapiens
Type: Loss of function
Gene: DHX38  pre-mRNA-splicing factor ATP-dependent RNA helicase PRP16

[References]
- Ajmal M et al. A missense mutation in the splicing factor gene DHX38 is associated with early-onset retinitis pigmentosa with macular coloboma. J Med Genet 51:444-8 (2014) PMID:24737827
